One subsystem of sintGEM, a genome-scale metabolic model of Sungouiella intermedia: 12 reactions and 10 genes.

1. ATP adenylyltransferase, EC 2.7.7.5, 2.7.7.53
   ADP + GTP + H+ → P1-(5'-adenosyl),P4-(5'-guanosyl) tetraphosphate + phosphate  (cytoplasm)
   Genes: YDR530C [Seq_4622]
   MetaNetX MNXR136085

2. ATP adenylyltransferase, EC 2.7.7.5, 2.7.7.53
   GDP + GTP + H+ → P(1),P(4)-bis(5'-guanosyl) tetraphosphate + phosphate  (cytoplasm)
   Genes: YDR530C [Seq_4622]
   MetaNetX MNXR96127

3. O-acetylhomoserine (thiol)-lyase, EC 2.5.1.47, 2.5.1.49
   methanethiol + O-acetyl-L-homoserine → acetate + H+ + L-methionine  (cytoplasm)
   Genes: YLR303W [Seq_3670]
   Evidence: PMID 15042590
   KEGG R00651; MetaNetX MNXR95634

4. sulfate adenylyltransferase, EC 2.7.7.4
   ATP + H+ + sulphate → 5'-adenylyl sulfate + diphosphate  (cytoplasm)
   Genes: YJR010W [Seq_2436]
   Evidence: PMID 197388
   KEGG R00529; MetaNetX MNXR104240

5. adenylyl-sulfate kinase, EC 2.7.1.25
   5'-adenylyl sulfate + ATP → 3'-phospho-5'-adenylyl sulfate + ADP + H+  (cytoplasm)
   Genes: YKL001C [Seq_1780]
   Evidence: PMID 1654509
   KEGG R00509; MetaNetX MNXR95159

6. phosphoadenylyl-sulfate reductase (thioredoxin), EC 1.8.4.8
   3'-phospho-5'-adenylyl sulfate + TRX1 → adenosine 3',5'-bismonophosphate + 2 H+ + sulphite + TRX1 disulphide  (cytoplasm)
   Genes: YGR209C [Seq_5138] and YPR167C [Seq_1622]
   Evidence: PMID 2203779
   MetaNetX MNXR137297

7. 3',5'-bisphosphate nucleotidase, EC 3.1.3.7
   adenosine 3',5'-bismonophosphate + H2O → AMP + phosphate  (cytoplasm)
   Genes: YOL064C [Seq_3166]
   Evidence: PMID 7809627
   KEGG R00188; MetaNetX MNXR96321

8. sulfite reductase (NADPH2), EC 1.8.1.2
   5 H+ + 3 NADPH + sulphite → 3 H2O + hydrogen sulfide + 3 NADP(+)  (cytoplasm)
   Genes: YFR030W [Seq_926] and YJR137C [Seq_5004]
   MetaNetX MNXR104650

9. cysteine synthase, EC 2.5.1.47, 2.5.1.49
   hydrogen sulfide + O-acetyl-L-serine → acetate + H+ + L-cysteine  (cytoplasm)
   Genes: YLR303W [Seq_3670]
   Evidence: PMID 21623372, 7765825
   KEGG R00897; MetaNetX MNXR97007

10. cystathionine gamma-synthase, EC 2.5.1.48
   L-cysteine + O-acetyl-L-homoserine → acetate + H+ + L-cystathionine  (cytoplasm)
   Genes: YML082W [Seq_2985]
   Evidence: PMID 10821189
   KEGG R03217; MetaNetX MNXR95637

11. O-acetylhomoserine (thiol)-lyase, EC 2.5.1.47, 2.5.1.49
   hydrogen sulfide + O-acetyl-L-homoserine → acetate + H+ + L-homocysteine  (cytoplasm)
   Genes: YLR303W [Seq_3670]
   Evidence: PMID 15042590
   KEGG R01287; MetaNetX MNXR95631

12. sulfate adenylyltransferase (ADP), EC 2.7.7.5, 2.7.7.53
   ADP + H+ + sulphate → 5'-adenylyl sulfate + phosphate  (cytoplasm)
   Genes: YDR530C [Seq_4622]
   Evidence: PMID 2556364
   KEGG R00530; MetaNetX MNXR104444

Subsystem: Sulfur metabolism